Reaction class: C1x-C2x:*-*:C1x+N1x-C1x+N2x; N1x-N2x:*-*:C1x+C1x-C1x+C2x
KEGG reaction class RC02411 (atom-type changes at the reaction centre, the different atoms and the matched atoms)

Substrate-product pairs
* Piperidine / Piperideine

Reactions
* Piperideine <=> Piperidine (R09052)
